Organism: Xanthomonas citri pv. citri (strain 306)

Sub-pathway: L-serine from 3-phospho-D-glycerate
Step 2 of 3: Phosphoserine aminotransferase, gene serC (XAC1648), UniProt Q8PLY7, EC 2.6.1.52
  O-phospho-L-serine + 2-oxoglutarate = 3-phosphooxypyruvate + L-glutamate [RHEA:14329]
  4-(phosphooxy)-L-threonine + 2-oxoglutarate = (R)-3-hydroxy-2-oxo-4-phosphooxybutanoate + L-glutamate [RHEA:16573]
  Cofactors: pyridoxal 5'-phosphate
  Location: Cytoplasm
  Evidence for the pathway: by sequence model

Pathway: L-serine biosynthesis (amino-acid biosynthesis) in Xanthomonas citri pv. citri (strain 306).
